Lamc1 (MGI:MGI:99914)
GO-CAM causal activity model. Organism: Mus musculus.

Annotated activities:
- Lamc1 has glycosphingolipid binding [direct assay: PMID 19118221]
- Lamc1 acts causally upstream of or within neuron projection development [direct assay: PMID 19118221]
- Lamc1 has protein binding; input Nid2 [physical interaction: PMID 12243745]
- Lamc1 has protein binding; input Lama5 [physical interaction: PMID 12743034]
- Lamc1 has protein binding; input Lamc1 [physical interaction: PMID 12743034]
Other statements:
- Lamc1 (located in basement membrane (part of Reichert's membrane)) [direct assay: PMID 15895400]
- Lamc1 (located in basement membrane (part of arteriole)) [direct assay: PMID 9396756]
- Lamc1 (located in basement membrane (part of capillary)) [direct assay: PMID 15895400]
- Lamc1 (located in basement membrane (part of capillary)) [direct assay: PMID 9396756]
- Lamc1 (located in basement membrane (part of cell of skeletal muscle)) [direct assay: PMID 9396756]
- Lamc1 (located in basement membrane (part of decidua)) [direct assay: PMID 15895400]
- Lamc1 (located in basement membrane (part of embryo ectoderm)) [direct assay: PMID 15895400]
- Lamc1 (located in basement membrane (part of embryo endoderm)) [direct assay: PMID 15895400]
- Lamc1 (located in basement membrane (part of embryo)) [direct assay: PMID 18757743]
- Lamc1 (located in basement membrane (part of extraembryonic ectoderm)) [direct assay: PMID 15895400]
- Lamc1 (located in basement membrane (part of extraembryonic endoderm)) [direct assay: PMID 15895400]
- Lamc1 (located in basement membrane (part of glomerular tuft)) [direct assay: PMID 7670489]
- Lamc1 (located in basement membrane (part of venule)) [direct assay: PMID 9396756]
- Lamc1 (located in basement membrane) [direct assay: PMID 12743034]
- Lamc1 (part of laminin-511 trimer) [physical interaction: PMID 9299121]